Organism: Mus musculus
Source: TRRUST v2
Content: regulatory links found by sentence-based text mining and checked by hand

Repressed targets (1):
- Runx2 (runt related transcription factor 2): PMID 21324897

Targets, direction not stated (3):
- Meox1 (mesenchyme homeobox 1): PMID 21245383
- Pcp4 (Purkinje cell protein 4): PMID 23671666
- Six2 (sine oculis-related homeobox 2): PMID 15634706

Transcription factor: Hoxa2 (homeobox A2)
